Organism: Bos taurus
Type: enzyme
EC: 3.6.5.2
General function: Involved in GTP binding
Specific function: Small GTP-binding protein which cycles between an inactive GDP-bound and an active GTP-bound form, and the rate of cycling is regulated by guanine nucleotide exchange factors (GEF) and GTPase-activating proteins (GAP) (By similarity). Required for normal cytokinesis and cilia signaling. Required for targeting proteins such as NPHP3 to the ciliary membrane by releasing myristoylated NPHP3 from UNC119B cargo adapter into the cilium (By similarity). Requires assistance from GTPase-activating proteins (GAPs) like RP2 and PDE6D, in order to cycle between inactive GDP-bound and active GTP-bound forms (By similarity). Required for PKD1:PKD2 complex targeting from the trans-Golgi network to the cilium (By similarity).

Associated metabolites
Magnesium

Protein: ADP-ribosylation factor-like protein 3 (gene ARL3, UniProt Q2TBW6, BMDBP01590)